Reaction: (S)-malate + 2-demethylmenaquinone-8 = oxaloacetate + 2-demethylmenaquinol-8
Mass and charge balanced.
Compounds:
- (S)-malate (MNXM1107192; chebi:15589), C4H4O5, charge -2, SMILES O=C([O-])C[C@H](O)C(=O)[O-]
- 2-demethylmenaquinone-8 (MNXM2178; chebi:48455), C50H70O2, charge 0, SMILES CC(C)=CCC/C(C)=C/CC/C(C)=C/CC/C(C)=C/CC/C(C)=C/CC/C(C)=C/CC/C(C)=C/CC/C(C)=C/CC1=CC(=O)C2=CC=CC=C2C1=O
- oxaloacetate (MNXM46; chebi:16452), C4H2O5, charge -2, SMILES O=C([O-])CC(=O)C(=O)[O-]
- 2-demethylmenaquinol-8 (MNXM558; chebi:61873), C50H72O2, charge 0, SMILES CC(C)=CCC/C(C)=C/CC/C(C)=C/CC/C(C)=C/CC/C(C)=C/CC/C(C)=C/CC/C(C)=C/CC/C(C)=C/CC1=CC(O)=C2C=CC=CC2=C1O

The same reaction in each source database:
- ModelSEED: L-Malate + 2-Demethylmenaquinone 8 = Oxaloacetate + 2-Demethylmenaquinol 8

Names: FAD-dependent malate dehydrogenase; (S)-malate:(acceptor) oxidoreductase; (S)-malate:quinone oxidoreductase; FAD-dependent malate-vitamin K reductase; L-malate-quinone oxidoreductase; MALATE-DEHYDROGENASE-ACCEPTOR-RXN.c.metaexp.CPD-12115_DEMETHYLMENAQUINONE; MQO; malate dehydrogenase (acceptor); malate dehydrogenase (quinone); malate quinone oxidoreductase; malate-vitamin K reductase; malate:quinone oxidoreductase; malate:quinone reductase; MALATE-DEHYDROGENASE-ACCEPTOR-RXN.e.metaexp.CPD-12115_DEMETHYLMENAQUINONE
EC numbers: 1.1.5.4 (malate dehydrogenase (quinone))
Source identifiers: ModelSEED rxn36759, ModelSEED rxn36765
MetaNetX MNXR182012
